PCNX1 (Homo sapiens): relations recorded in Comparative Toxicogenomics Database
Gene-to-gene relations here were derived automatically, often by joining two papers through a shared chemical. They need not mean that one gene acts on the other.

PCNX1 has its expression controlled by NOG [PMID 27188386].
PCNX1 has its state changed by AQP7 [PMID 11972053, 32406909]; AQP9 [PMID 11972053, 19341753, 32406909]; AS3MT [PMID 28537708, 32406909]; CTSL [PMID 23968587, 32406909]; CXCL8 [PMID 25435355, 28238931]; GSTO1 [PMID 16930657, 32406909]; HSPA1A [PMID 25435355, 31730894]; PNP [PMID 12928150, 19248796, 32406909]; SLCO1B1 [PMID 16479312, 32406909].
PCNX1 is affected by (+)-catechin [PMID 24763279]; Arsenic [PMID 25304211]; CGP 52608 [PMID 28238834]; FR900359 [PMID 37730182]; Vincristine [PMID 23649840]; aflatoxin B1 [PMID 30157460]; all-trans-retinoic acid [PMID 33167477]; aristolochic acid A [PMID 33212167]; arsenite(3-) [PMID 32406909]; atrazine [PMID 22378314]; benzo[a]pyrene [PMID 25435355, 27901495, 30157460]; bisphenol A [PMID 31601247]; caffeine [PMID 35688186]; crocidolite asbestos [PMID 29279043, 29523930]; dorsomorphin [PMID 27188386]; formaldehyde [PMID 20655997]; methyl methanesulfonate [PMID 23649840]; methylmercury chloride [PMID 28001369]; nickel atom [PMID 24768652, 25583101]; ozone [PMID 35430440]; paracetamol [PMID 22230336]; thimerosal [PMID 27188386]; trichostatin A [PMID 24935251]; valproic acid [PMID 19101580, 23179753, 24383497, 24935251, 26272509, 27188386].
PCNX1 is in a complex with G3BP1; RORA.